Pathway figure: Anti-factor H antibody and its role in atypical hemolytic uremic syndrome
Paper: Anti-factor H antibody and its role in atypical hemolytic uremic syndrome. Rupesh Raina, et al. Front Immunol. 2022;13:931210. PMC9448717, F1
Candidate Homo sapiens genes, from OCR of the figure and alias matching: C3, C5, C6, C7, C9, FH

Caption: FH is an important regulatory protein of the complement pathway, with its effect mainly on the alternate pathway of the complement system. FH regulates the complement system via two mechanisms: DAA and CA. DAA enables FH to displace Bb fragment of FB off C3 convertase. Thus, the accelerated irreversible decay of C3bBb into C3b and Bb takes place. In the CA mechanism, FH has the role of a facilitator in the FI-mediated cleavage of C3b to iC3b, which is an inactivated form of C3b. The green ‘+’ arrows exhibit stimulatory or enhanced action whereas red ‘-’ arrows exhibit inhibitory action. Thus, over-amplification of the complement pathway is regulated by FH. The C5b-9 is one of the terminal components of the MAC which mediates the cell lysis and activation completing the complement cascade. The broken arrow implies that MAC enhances the process of thrombus formation from platelets which consists of a series of steps. (FH-factor-H; FI-factor-I; FB-factor-B; FD-factor-D; MAC-membrane attack complex; DAA-decay accelerating activity; CA-co-factor activity; iC3b-inactivated C3b).
